Inhibition, Deiodinase 2 leads to Reduced, Posterior swim bladder inflation
Key event relationship 1042, AOP-Wiki
Upstream event: Inhibition, Deiodinase 2
Downstream event: Reduced, Posterior swim bladder inflation

Taxa (evidence): zebrafish (high), fathead minnow (high)
Life stages: Embryo (high)
Sex: Unspecific (moderate)

Part of:
- Deiodinase 2 inhibition leading to increased mortality via reduced posterior swim bladder inflation (AOP 155)

Description:
The two major thyroid hormones are thyroxine (T4) and the more biologically active triiodothyronine (T3), both iodinated derivatives of tyrosine. Active and inactive THs are tightly regulated by enzymes called iodothyronine deiodinases (DIO). The activation occurs via outer ring deiodination (ORD), i.e. removing iodine from the outer, phenolic ring of T4 to form T3, while inactivation occurs via inner ring deiodination (IRD), i.e. removing iodine from the inner tyrosol ring of T4 or T3.
Three types of iodothyronine deiodinases (DIO1-3) have been described in vertebrates that activate or inactivate THs and are therefore important mediators of TH action. All deiodinases are integral membrane proteins of the thioredoxin superfamily that contain selenocysteine in their catalytic centre. Type I deiodinase is capable of converting T4 into T3, as well as to convert rT3 to the inactive thyroid hormone 3,3’ T2, through outer ring deiodination. rT3, rather than T4, is the preferred substrate for DIO1. furthermore, DIO1 has a very high Km (µM range, compared to nM range for DIO2) (Darras and Van Herck, 2012). Type II deiodinase (DIO2) is only capable of ORD activity with T4 as a preferred substrate (i.e., activation of T4 tot T3). DIO3 can inner ring deiodinate T4 and T3 to the inactive forms of THs, reverse T3, (rT3) and 3,3’-T2 respectively. (Darras and Van Herck, 2012)
Inhibition of DIO2 therefore results in decreased T3 levels. Since swim bladder development and/or inflation is regulated by thyroid hormones, this results in impaired posterior chamber inflation.

Weight of evidence:
There is convincing evidence that inhibition of DIO activity, either through specific knockdown or through chemical exposure, results in impaired posterior chamber inflation, but the underlying mechanisms are not completely understood, including the relative importance of DIO1 and DIO2. Based on current evidence, it seems that DIO2 is more important in regulating posterior chamber inflation. Due to the difficulty of measuring DIO activity in small fish embryos, quantitative linkages and temporal concordance have been difficult to establish. The quantitative understanding is currently based on a relationship between the classification of chemicals according to their in chemico DIO inhibitory potential (using a threshold and uncertainty zone) on the one hand, and occurence of in vivo effects on posterior chamber inflation on the other hand. Predictions based on this relationship have been proven highly successful. Therefore the evidence supporting this KER can be considered moderate.

Biological plausibility:
Inhibition of DIO 2 activity is widely accepted to reduce the conversion of T4 to the more biologically active T3. Thyroid hormones are known to be involved in development, especially in metamorphosis in amphibians and in embryonic-to-larval transition and larval-to-juvenile transition in fish. Inflation of the posterior swim bladder chamber is part of the embryonic-to-larval transition in fish, together with structural and functional maturation of the mouth and gastrointestinal tract, and resorption of the yolk sac. Together with empirical evidence, it is plausible to assume that posterior swim bladder inflation is under thyroid hormone regulation but scientific understanding is incomplete. It follows that disrupted conversion of T4 to T3 is likely to interfere with normal inflation of the posterior swim bladder chamber.

Empirical evidence:
Deiodinases are criticial for normal development. Several defects have already been reported in cases where the TH hormone balance is disturbed. Winata et al. (2009, 2010) reported reduced pigmentation, otic vesicle length and head-trunk angle in DIO1+2 and DIO2 knockdown fish. These effects were rescued after T3 supplementation, indicating the importance of T4 to T3 conversion by deiodinases.
Substantial evidence for the link between deiodinase inhibition and impaired posterior chamber inflation is available:
- Chang et al., (2012) established a base-line for TH levels during zebrafish development and observed peaks in whole-body T3 content at 5 dpf when the posterior chamber of the swim bladder inflates.
- Bagci et al. (2015) and Heijlen et al. (2013, 2014) reported that knockdown of DIO1+2 in zebrafish resulted in impairment of the inflation of the posterior chamber of the swim bladder.
- Permanent DIO 2 deficiency in zebrafish was shown to result in reduced posterior chamber inflation (Houbrechts et al., 2016).
- DIO1 and DIO2 mRNA has also been shown to be present in zebrafish swim bladder tissue at 96 hpf using whole mount in situ hybridization (Heijlen et al., 2013; Dong et al., 2013), suggesting a tissue-specific role of T3 in the inflation process of the posterior chamber.
- Propylthiouracil (PTU) decreased serum T3 levels in the rat (Frumess and Larsen, 1975) and resulted in effects on posterior chamber inflation in zebrafish (Jomaa et al., 2014; Stinckens et al., 2018). It should be noted that there are some uncertainties related to the species-specific susceptibility of DIO1 to inhibition by PTU, as teleostean DIO1 seems to be less sensitive to inhibition by PTU (Orozco and Valverde, 2005; Kuiper et al., 2006; Orozco et al., 2012).
- Stinckens et al. (2018) showed that effects on posterior chamber inflation in zebrafish could be predicted based on in chemico DIO2 inhibition potential with only few false positives and false negatives.
- After exposure of fathead minnows (Pimephales promelas) to the non-specific deiodinase inhibitor IOP from 1-6 dpf, Incidence and length of inflated posterior swim bladders were significantly reduced (Cavallin et al., 2017).
- While DIO1 has a high Km and rT3 is its preferred substrate, DIO2 has a low Km and T4 is its preferred substrate, indicating that DIO2 is more important than DIO1 in converting T4 to T3 in a physiological situation (Darras and Van Herck, 2012). It follows that DIO2 inhibition is likely more important than DIO1 inhibition in reducing posterior chamber inflation.

Uncertainties and inconsistencies:
The mechanism through which altered TH levels result in impaired posterior chamber inflation still needs to be elucidated.
It is currently unclear which aspect of swim bladder development and inflation is affected by TH disruption. Based on the developmental stages of the posterior chamber, several hypotheses could explain effects on posterior chamber inflation due to disrupted TH levels. A first hypothesis includes effects on the budding of the posterior chamber inflation. Secondly, the effect on posterior chamber inflation could also be caused by disturbing the formation and growth of the three tissue layers of this organ. It has been reported that the Hedgehog signalling pathway plays an essential role in swim bladder development and is required for growth and differentiation of cells of the swim bladder. The Wnt/β-catenin signalling pathway is required for the organization and growth of all three tissue layers (Yin et al., 2011, 2012, Winata 2009, Kress et al., 2009). Both signalling pathways have been related to THs in amphibian and rodent species (Kress et al., 2009; Plateroti et al., 2006; Stolow and Shi, 1995). Several other hypotheses include effects on the successful initial inflation of the posterior chamber, effects on lactic acid production that is required for the maintenance of the swim bladder volume, or effects on the production of surfactant that is crucial to maintain the surface tension necessary for swim bladder inflation.
Another uncertainty lies in the relative importance of the different T4 activating iodothyronine deiodinases (DIO1, DIO2) in regulating swim bladder inflation. Stinckens et al. (2018) showed that when exposing zebrafish embryos to seven strong DIO1 inhibitors (measured using in chemico enzyme inhibition assays), six out of seven compounds impaired posterior chamber inflation, but almost all of these compounds also inhibit DIO2. Tetrachlorobisphenol A (TCBPA), the only compound that inhibits DIO1 and not DIO2, had no effect on the posterior swim bladder. Exposure to strong DIO2 inhibitors on the other hand affected posterior chamber inflation and/or surface area in all cases. These results suggest that DIO2 enzymes may play a more important role in swim bladder inflation compared to DIO1 enzymes. In the ToxCast DIO2 inhibition single concentration assay, 304 out of 1820 chemicals were positive and 177 of these were also positive for DIO1 inhibition (viewed on 5/7/2022). This complicates the distinction between the relative contribution of DIO1 and DIO2 inhibition to reduced swim bladder inflation. It has been previously suggested that DIO2 is the major contributor to TH activation in developing zebrafish embryos (Darras et al., 2015; Walpita et al., 2010). It has been shown that a morpholino knockdown targeting DIO1 mRNA alone did not affect embryonic development in zebrafish, while knockdown of DIO2 delayed progression of otic vesicle length, head-trunk angle and pigmentation index (Houbrechts et al., 2016; Walpita et al., 2010, 2009). DIO1 inhibition may only become essential in hypothyroidal circumstances, for example when DIO2 is inhibited or in case of iodine deficiency, in zebrafish (Walpita et al., 2010) and mice (Galton et al., 2009; Schneider et al., 2006).
Heijlen et al. (2015) reported histologically abnormal tissue layers in the swim bladder of DIO3 knockdown zebrafish. As reported in Bagci et al. (2015) and Heijlen et al. (2014), posterior chamber inflation was impaired in DIO3 knockdown zebrafish. DIO3 is a thyroid hormone inactivating enzyme, which would result in higher levels of T3. This indicates that not only too low, but also too high T3 levels, impact posterior chamber inflation. The underlying mechanism is currently unknown.

Quantitative understanding:
In chemico DIO2 inhibition assays were performed using potential thyroid disrupting compounds (Stinckens et al., 2018). Using dose-response curves, the IC50 values were determined and used to caterogize the chemicals according to their potency (strong, weak, uncertainty zone). For DIO2, 6 potent DIO2 inhibitors were selected, all of which caused an effect on posterior chamber inflation in zebrafish embryos. Two out of five compounds in the uncertainty zone impaired posterior chamber inflation. Finally, 1 out of 3 weak DIO2 inhibitors caused impaired posterior chamber inflation, resulting in 1 false negative prediction. The latter false negative prediction is potentially due to the fact that multiple AOPs can result in impaired swim bladder inflation.

Taxonomic applicability:
Taxonomic: Teleost fish can be divided in two groups according to swim bladder morphology: physoclistous (e.g., yellow perch, sea bass, striped bass) and physostomous (e.g., zebrafish and fathead minnow). Physostomous fish retain a duct between the digestive tract and the swim bladder during adulthood allowing them to gulp air at the surface to fill the swim bladder. In contrast, in physoclistous fish, once initial inflation by gulping atmospheric air at the water surface has occurred, the swim bladder is closed off from the digestive tract and swim bladder volume is regulated by gas secretion into the swim bladder (Woolley and Qin, 2010). Much of the evidence for impaired posterior chamber of the swim bladder currently comes from work on zebrafish and fathead minnow (Stinckens et al., 2018; Cavallin et al., 2017; Wang et al., 2020), but this KE is plausibly applicable across fish species with swim bladders, both physostomous and physoclistous.
Sex: This KE/KER is plausibly applicable to both sexes. Sex differences are not often investigated in tests using early life stages of fish. In Medaka, sex can be morphologically distinguished as soon as 10 days post fertilization. Females appear more susceptible to thyroid‐induced swim bladder dysfunction compared with males (Godfrey et al., 2019). In zebrafish and fathead minnow, it is currently unclear whether sex-related differences are important in determining the magnitude of the changes in this KE/KER. Zebrafish are undifferentiated gonochorists since both sexes initially develop an immature ovary (Maack and Segner, 2003). Immature ovary development progresses until approximately the onset of the third week. Later, in female fish immature ovaries continue to develop further, while male fish undergo transformation of ovaries into testes. Final transformation into testes varies among male individuals, however finishes usually around 6 weeks post fertilization. Since the posterior chamber inflates around 5 days post fertilization in zebrafish, when sex differentiation has not started yet, sex differences are expected to play a minor role. Fathead minnow gonad differentiation also occurs during larval development. Fathead minnows utilize a XY sex determination strategy and markers can be used to genotype sex in life stages where the sex is not yet clearly defined morphologically (Olmstead et al., 2011). Ovarian differentiation starts at 10 dph followed by rapid development (Van Aerle et al., 2004). At 25 dph germ cells of all stages up to the primary oocytes stage were present and at 120 dph, vitellogenic oocytes were present. The germ cells (spermatogonia) of the developing testes only entered meiosis around 90–120 dph. Mature testes with spermatozoa are present around 150 dph. Since the posterior chamber inflates around 6 days post fertilization (1 dph) in fathead minnows, sex differences are expected to play a minor role in the current AOP.
Life stage: This KER is only applicable to early embryonic development, which is the period where the posterior swim bladder chamber inflates.

References:
Bagci, E., Heijlen, M., Vergauwen, L., Hagenaars, A., Houbrechts, A.M., Esguerra, C.V.,Blust, R., Darras, V.M., Knapen, D., 2015. Deiodinase knockdown during early zebrafish development affects growth, development, energy metabolism,motility and phototransduction. PLoS One 10, e0123285, http://dx.doi.org/10.1371/journal.pone.0123285.
Cavallin, J.E., Ankley, G.T., Blackwell, B.R., Blanksma, C.A., Fay, K.A., Jensen, K.M., Kahl, M.D., Knapen, D., Kosian, P.A., Poole, S.T., Randolph, E.C., Schroeder, A.L., Vergauwen, L., Villeneuve, D.L., 2017. Impaired swim bladder inflation in early life stage fathead minnows exposed to a deiodinase inhibitor, iopanoic acid. Environmental Toxicology and Chemistry 36, 2942-2952.
Chang, J., Wang, M., Gui, W., Zhao, Y., Yu, L., Zhu, G., 2012. Changes in thyroidhormone levels during zebrafish development. Zool. Sci. 29, 181–184, http://dx.doi.org/10.2108/zsj.29.181.
Darras, V.M., Houbrechts, A.M., Van Herck, S.L.J., 2015. Intracellular thyroid hormone metabolism as a local regulator of nuclear thyroid hormone receptor-mediated impact on vertebrate development. Biochimica Et Biophysica Acta-Gene Regulatory Mechanisms 1849, 130-141.
Degitz, S.J., Holcombe, G.W., Flynn, K.M., Kosian, P.A., Korte, J.J., Tietge, J.E., 2005.Progress towards development of an amphibian-based screening assay usinXenopus laevis. Organismal and thyroidal responses to the model compounds6-propylthiouracil, methimazole, and thyroxine. Toxicol. Sci. 87, 353–364.
Dong, W., Macaulay, L., Kwok, K.W.H., Hinton, D.E., Stapleton, H.M., 2013. Using whole mount in situ hydridization to examine thyroid hormone deiodinase expression in embryonic and larval zebrafish: a tool for examining OH-BDE toxicity to early life stages. Aquat. Toxicol. 132–133, 190–199, http://dx.doi.org/10.1016/j.biotechadv.2011.08.021.Secreted.
Frumess, R.D., Larsen, P.R. 1975. Correlation of serum triiodothyronine (T3) and thyroxine (T4) with biological effects of thyroid hormone replacement in propylthiouracil-treated rats. Metabolism 24:4.
Galton, V.A., Schneider, M.J., Clark, A.S., St Germain, D.L., 2009. Life without thyroxine to 3,5,3'-triiodothyronine conversion: studies in mice devoid of the 5'-deiodinases. Endocrinology 150, 2957-2963.
Godfrey A, Hooser B, Abdelmoneim A, Sepulveda MS. 2019. Sex-specific endocrine-disrupting effects of three halogenated chemicals in japanese medaka. Journal of Applied Toxicology. 39(8):1215-1223.
Heijlen, M., Houbrechts, A.M., Bagci, E., Van Herck, S.L.J., Kersseboom, S., Esguerra,C.V., Blust, R., Visser, T.J., Knapen, D., Darras, V.M., 2014. Knockdown of type 3iodothyronine deiodinase severely perturbs both embryonic and early larval development in zebrafish. Endocrinology 155, 1547–1559, http://dx.doi.org/10.1210/en.2013-1660.
Heijlen, M., Houbrechts, A.M., Darras, V.M., 2013. Zebrafish as a model to study peripheral thyroid hormone metabolism in vertebrate development. Gen.Comp. Endocrinol. 188, 289–296, http://dx.doi.org/10.1016/j.ygcen.2013.04.004.
Houbrechts, A.M., Delarue, J., Gabriels, I.J., Sourbron, J., Darras, V.M., 2016. Permanent Deiodinase Type 2 Deficiency Strongly Perturbs Zebrafish Development, Growth, and Fertility. Endocrinology 157, 3668-3681.
Jomaa, B., Hermsen, S.A.B., Kessels, M.Y., Van Den Berg, J.H.J., Peijnenburg, A.A.C.M.,Aarts, J.M.M.J.G., Piersma, A.H., Rietjens, I.M.C.M., 2014. Developmental toxicity of thyroid-active compounds in a zebrafish embryotoxicity test. ALTEX 31,303–317, http://dx.doi.org/10.14573/altex.1402011.
Kress, E., Rezza, A., Nadjar, J., Samarut, J., Plateroti, M., 2009. The frizzled-relatedsFRP2 gene is a target of thyroid hormone receptor alfa1 and activates beta-catenin signaling in mouse intestine. J. Biol. Chem. 284, 1234–1241, http://dx.doi.org/10.1074/jbc.M806548200.
Kuiper, G., Klootwijk, W., Dubois, G.M., Destree, O., Darras, V.M., Van der Geyten, S., Demeneix, B., Visser, T.J., 2006. Characterization of recombinant Xenopus laevis type I iodothyronine deiodinase: substitution of a proline residue in the catalytic center by serine (Pro132Ser) restores sensitivity to 6-propyl-2-thiouracil. Endocrinology 147, 3519-3529.
Mol, K.A., Van der Geyten, S., Burel, C., Kuhn, E.R., Boujard, T., Darras, V.M., 1998. Comparative study of iodothyronine outer ring and inner ring deiodinase activities in five teleostean fishes. Fish Physiology and Biochemistry 18, 253-266.
Nagabhushana A, Mishra RK. 2016. Finding clues to the riddle of sex determination in zebrafish. Journal of Biosciences. 41(1):145-155.
Olmstead AW, Villeneuve DL, Ankley GT, Cavallin JE, Lindberg-Livingston A, Wehmas LC, Degitz SJ. 2011. A method for the determination of genetic sex in the fathead minnow, pimephales promelas, to support testing of endocrine-active chemicals. Environmental Science & Technology. 45(7):3090-3095.
Orozco, A., Valverde, C., Olvera, A., Garcia, C., 2012. Iodothyronine deiodinases: a functional and evolutionary perspective. Journal of Endocrinology 215, 207-219.
Orozco, A., Valverde, R.C., 2005. Thyroid hormone deiodination in fish. Thyroid 15, 799-813.
Plateroti, M., Kress, E., Mori, J.I., Samarut, J., 2006. Thyroid hormone receptor alpha1 directly controls transcription of the beta-catenin gene in intestinal epithelial cells. Mol. Cell. Biol. 26, 3204–3214, http://dx.doi.org/10.1128/MCB.26.8.3204.
Schneider, M.J., Fiering, S.N., Thai, B., Wu, S.Y., St Germain, E., Parlow, A.F., St Germain, D.L., Galton, V.A., 2006. Targeted disruption of the type 1 selenodeiodinase gene (Dio1) results in marked changes in thyroid hormone economy in mice. Endocrinology 147, 580-589.
Stinckens, E., Vergauwen, L., Ankley, G.T., Blust, R., Darras, V.M., Villeneuve, D.L., Witters, H., Volz, D.C., Knapen, D., 2018. An AOP-based alternative testing strategy to predict the impact of thyroid hormone disruption on swim bladder inflation in zebrafish. Aquatic Toxicology 200, 1-12. 10.1016/j.aquatox.2018.04.009.
Stolow, M.A., Shi, Y.B., 1995. Xenopus sonic hedgehog as a potential morphogen during embryogenesis and thyroid hormone-dependent metamorphosis.Nucleic Acids Res. 23, 2555–2562, http://dx.doi.org/10.1093/nar/23.13.2555.
Uchida, D., Yamashita, M., Kitano, T., Iguchi, T., 2002. Oocyte apoptosis during the transition from ovary-like tissue to testes during sex differentiation of juvenile zebrafish. Journal of Experimental Biology 205, 711-718.
van Aerle R, Runnalls TJ, Tyler CR. 2004. Ontogeny of gonadal sex development relative to growth in fathead minnow. Journal of Fish Biology. 64(2):355-369.
Walpita, C.N., Crawford, A.D., Darras, V.M., 2010. Combined antisense knockdown of type 1 and type 2 iodothyronine deiodinases disrupts embryonic development in zebrafish (Danio rerio). General and Comparative Endocrinology 166, 134-141.
Walpita, C.N., Crawford, A.D., Janssens, E.D., Van der Geyten, S., Darras, V.M., 2009. Type 2 iodothyronine deiodinase is essential for thyroid hormone-dependent embryonic development and pigmentation in zebrafish. Endocrinology 150, 530-539.
Wang JX, Shi GH, Yao JZ, Sheng N, Cui RN, Su ZB, Guo Y, Dai JY. 2020. Perfluoropolyether carboxylic acids (novel alternatives to pfoa) impair zebrafish posterior swim bladder development via thyroid hormone disruption. Environment International. 134.
Winata, C.L., Korzh, S., Kondrychyn, I., Korzh, V., Gong, Z. 2010. The role of vasulature and blood circulation in zebrafish swim bladder development. Dev. Biol. 10:3.
Winata, C.L., Korzh, S., Kondrychyn, I., Zheng, W., Korzh, V., Gong, Z. 2009. Development of zebrafish swimbladder: the requirement of Hedgehog signaling in specification and organization of the three tissue layers. Dev. Biol.331, 222–236, http://dx.doi.org/10.1016/j.ydbio.2009.04.035.
Woolley LD, Qin JG. 2010. Swimbladder inflation and its implication to the culture of marine finfish larvae. Reviews in Aquaculture. 2(4):181-190.
Yin, A., Korzh, S., Winata, C.L., Korzh, V., Gong, Z., 2011. Wnt signaling is required for early development of zebrafish swimbladder. PLoS One 6, http://dx.doi.org/10.1371/journal.pone.0018431.
Yin, A., Korzh, V., Gong, Z., 2012. Perturbation of zebrafish swim bladder development by enhancing Wnt signaling in Wif1 morphants. Biochim.Biophys. Acta—Mol. Cell Res. 1823, 236–244, http://dx.doi.org/10.1016/j.bbamcr.2011.09.018